Pathway: coenzyme F420 biosynthesis
Organism: Afipia carboxidovorans (strain ATCC 49405 / DSM 1227 / KCTC 32145 / OM5) (Oligotropha carboxidovorans)

Class: Cofactor biosynthesis

Member: 3-phospho-D-glycerate guanylyltransferase, gene fbiD (OCAR_5006), UniProt B6JBS5, EC 2.7.7.106
  (2R)-3-phosphoglycerate + GTP + H(+) = 3-[(R)-glyceryl]-diphospho-5'-guanosine + diphosphate [RHEA:63440]
  Evidence for the pathway: by sequence model
